DDX17: innate immunity interactions
Curated in InnateDB. Organism: Homo sapiens.

- APP interacts with DDX17 (physical association). protein array, PMID 21832049
- BYSL interacts with DDX17 (physical association). two hybrid, PMID 25416956
- DDX17 physically interacts with PTPRJ (physical interaction). gst pull down, PMID 9115287; protein kinase assay, PMID 9115287
- DDX17 physically interacts with SREK1 (physical interaction). pull down, PMID 14559993
- EED interacts with DDX17 (physical association). anti bait coimmunoprecipitation, epithelial cell, prostate gland, PMID 24457600; affinity chromatography technology, PMID 24457600
- ISG15 interacts with DDX17 (physical association). affinity chromatography technology, PMID 16009940; unspecified method, epithelial cell, cervical cancer cell line, PMID 16009940